MAP9 (microtubule-associated protein 9)
Signalling relations curated in SPIKE. Organism: Homo sapiens.

- Upstream: AURKA activates (+) MAP9 by phosphorylation [Venoux 2008, PMID 17925329]
- Upstream: ATM regulates (effect not stated) MAP9 by phosphorylation [Matsuoka 2007, PMID 17525332]